Relations between molecules in a Homo sapiens pathway from PathBank.
These relations were computed from reaction records, so a cited paper may support only one of the underlying steps.

1-phosphatidyl-1D-myo-inositol 4,5-bisphosphate is consumed under control of PIK3CA [PMID 2174051, 7624799, 7713498, 8246984, 9113989, 10508235 and 13 more].
1-phosphatidyl-1D-myo-inositol 4,5-bisphosphate is used to produce 1-phosphatidyl-1D-myo-inositol 3,4,5-trisphosphate [PMID 10508235, 11406365, 12461567, 13678960, 15653324, 15734146 and 11 more].
PIK3CA controls production of 1-phosphatidyl-1D-myo-inositol 3,4,5-trisphosphate [PMID 10508235, 10551845, 11406365, 12461567, 13678960, 15653324 and 7 more].
Found in complexes with one another: APAF1, CASP9, CYCS [PMID 10692394, 11406413, 14681455, 14744432, 16200196, 16271896 and 3 more].
Found in complexes with one another: FOXO4, SMAD3, SMAD4 [PMID 9732876, 10220381, 10575014, 10942775, 11432852, 11752591 and 11 more].
AKT1 interacts with APAF1, CYCS; CASP9 [PMID 9812896]; CHUK [PMID 10485710, 10485711, 11278366, 15710601, 15800029, 17660512 and 1 more]; FOXO4 [PMID 11313479, 15688030, 16272144]; SMAD3 [PMID 16362038, 25241761]; SMAD4 [PMID 16362038, 23397142].
BAD interacts with BCL2L1 [PMID 7834748, 8929531, 9305851, 9388232, 9389483, 9824152 and 38 more].
CDC42 interacts with RALBP1.
ELK1 interacts with MAPK3 [PMID 8208531, 8586671, 9020136, 9130707, 9155018, 9235954 and 10 more].
HRAS interacts with RALGDS [PMID 7809086, 7935463, 7972015, 8550624, 9038168, 9150145 and 10 more].
MAP2K1 interacts with MAPK3 [PMID 8226933, 8626767, 9006895, 9733512, 10748187, 11134045 and 4 more]; RAF1 [PMID 1326789, 7527398, 8413257, 8621729, 9311917, 9677429 and 28 more].
PLD1 interacts with RALA [PMID 9207251, 9688545, 10611224]; RHOA [PMID 11311142, 12593858, 31871319, 35844135].
RAC1 interacts with RALBP1 [PMID 7673236, 32203420]; VAV3 [PMID 10523675].
RALA interacts with RALBP1 [PMID 7623849, 7673236, 9422736, 10364219, 14525976, 15592429 and 4 more]; RALGDS.

Genes (24): AKT1, APAF1, BAD, BCL2L1, CASP9, CDC42, CHUK, CYCS, ELK1, FOXO4, HRAS, MAP2K1, MAPK3, PIK3CA, PLD1, RAC1, RAF1, RALA, RALBP1, RALGDS, RHOA, SMAD3, SMAD4, VAV3
Small molecules (2): 1-phosphatidyl-1D-myo-inositol 3,4,5-trisphosphate; 1-phosphatidyl-1D-myo-inositol 4,5-bisphosphate

Pathway: Ras Signaling Pathway